Category: Cytosol;Mid piece
Organism: Homo sapiens
Source: HPA subcellular, main location

Members (4):
1. DNAAF4, DYNC2LI1, KIF11, STAT2